Organism: Homo sapiens
Source: HGNC, mainclass

Members (4):
1. LRCH1, LRCH2, LRCH3, LRCH4

Category: Leucine rich repeats and calponin homology domain containing